Enzyme: [histone H3]-dimethyl-L-lysine36 demethylase
EC 1.14.11.27
Class: Oxidoreductases > Acting on paired donors, with incorporation or reduction of molecular oxygen > With 2-oxoglutarate as one donor, and incorporation of one atom of oxygen into each donor
Systematic name: [histone H3]-N6,N6-dimethyl-L-lysine36,2-oxoglutarate:oxygen oxidoreductase
Also called: KDM2A (gene name); KDM2B (gene name); JHDM1A (gene name); JHDM1B (gene name); JmjC domain-containing histone demethylase 1A; H3-K36-specific demethylase (ambiguous); histone-lysine (H3-K36) demethylase (ambiguous); histone demethylase (ambiguous); protein-6-N,6-N-dimethyl-L-lysine,2-oxoglutarate:oxygen oxidoreductase; protein-N6,N6-dimethyl-L-lysine,2-oxoglutarate:oxygen oxidoreductase; [histone-H3]-lysine-36 demethylase

## Reaction
a [histone H3]-N6,N6-dimethyl-L-lysine36 + 2 2-oxoglutarate + 2 O2 = a [histone H3]-L-lysine36 + 2 succinate + 2 formaldehyde + 2 CO2 (overall reaction)
(1a) a [histone H3]-N6,N6-dimethyl-L-lysine36 + 2-oxoglutarate + O2 = a [histone H3]-N6-methyl-L-lysine36 + succinate + formaldehyde + CO2
(1b) a [histone H3]-N6-methyl-L-lysine36 + 2-oxoglutarate + O2 = a [histone H3]-L-lysine36 + succinate + formaldehyde + CO2

## Reactions in KEGG
Protein N6,N6-dimethyl-L-lysine + 2 2-Oxoglutarate + 2 Oxygen <=> Protein lysine + 2 Succinate + 2 Formaldehyde + 2 CO2 (R10056)
Protein N6,N6-dimethyl-L-lysine + 2-Oxoglutarate + Oxygen <=> Protein N6-methyl-L-lysine + Succinate + Formaldehyde + CO2 (R09510)
Protein N6-methyl-L-lysine + 2-Oxoglutarate + Oxygen <=> Protein lysine + Succinate + Formaldehyde + CO2 (R09511)

## Substrates
[histone H3]-N6,N6-dimethyl-L-lysine36; 2-oxoglutarate; O2; [histone H3]-N6-methyl-L-lysine36

## Products
[histone H3]-L-lysine36; succinate; formaldehyde; CO2; [histone H3]-N6-methyl-L-lysine36

## Comment
Requires iron(II). Of the seven potential methylation sites in histones H3 (K4, K9, K27, K36, K79) and H4 (K20, R3) from HeLa cells, the enzyme is specific for Lys36. Lysine residues exist in three methylation states (mono-, di- and trimethylated). The enzyme preferentially demethylates the dimethyl form of Lys36 (K36me2), which is its natural substrate, to form the monomethylated and unmethylated forms of Lys36. It can also demethylate monomethylated (but not the trimethylated) Lys36. cf. EC 1.14.11.69, [histone H3]-trimethyl-L-lysine36 demethylase.

## Orthologs
[histone H3]-dimethyl/trimethyl-L-lysine36 demethylase (JMJ30, K24444): Arabidopsis JMJD5
F-box and leucine-rich repeat protein 10/11 (FBXL10_11, KDM2, K10276): human KDM2A, KDM2B; budding yeast JHD1

## History
EC 1.14.11.27 created 2006, modified 2019

## References
Tsukada Y et al. Histone demethylation by a family of JmjC domain-containing proteins. Nature 439:811-6 (2006) PMID:16362057
